Pathway figure: Autoregulatory EDB(+) FN signaling in activated MuSCs
Paper: TGFβ-Smad3 signaling restores cell-autonomous Srsf1-mediated splicing of fibronectin in aged skeletal muscle stem cells. Yuguo Liu, et al. Nat Commun. 2025;16(NA). PMC12748718, F8
Candidate Homo sapiens genes, from OCR of the figure and alias matching: SMAD3, SRSF1, EDA
Candidate Mus musculus genes, from OCR of the figure and alias matching: Smad3, Srsf1, Eda

Caption: a Schematic showing the TGFβ1-Smad3-Srsf1 pathway controlling splicing and autoregulatory EDB(+) FN secretion in activated MuSCs. EDB(+) FN, the majority of which also contains the EDA extra domain, is released into the immediate MuSC microenvironment where it activates cell-autonomous integrin signaling and stimulates cell cycle progression
